EC 2.3.1.81: aminoglycoside 3-N-acetyltransferase (BRENDA) (part 1 of 2)
Reaction: acetyl-CoA + a 2-deoxystreptamine antibiotic = CoA + N3-acetyl-2-deoxystreptamine antibiotic
Class: Transferases > Acyltransferases > Transferring groups other than aminoacyl groups
Synonyms: 3'-aminoglycoside acetyltransferase, 3-N-acetyltransferase, 3-N-aminoglycoside acetyltransferase, AAC, AAC (3)-IIIb, AAC(3), AAC(3)-Id, AAC(3)-Ig acetyltransferase, Aac(3)-IIIb, AAC(3)-IV, AAC(3)-XI, AAC(6')-APH(2''), aac3-Ia, AAC3-IV aminoglycoside acetyltransferase, AacC-A7 acetyltransferase, aminoglycoside 3-acetyltransferase, aminoglycoside 3-acetyltransferase-IIIb, aminoglycoside 3-N-acetyltransferase, aminoglycoside 3-N-acetyltransferase type XI, aminoglycoside acetyltransferase, aminoglycoside acetytransferase, aminoglycoside N(3)-acetyltransferase III, aminoglycoside N3-acetyltransferase, More, RbmI

Protein in Escherichia coli: strains K802N, W677, p75-24, S3035, JR225, JR226, JR227 [Davies 1978]; studied in [Biddlecome 1976, Bongaerts 1988, Gomez-Lus 1989, Green 2010]; containing R-factor JR88 [Williams 1978]; aacC4 (Q306W4) [Magalhaes 2005]
Substrates and products in Escherichia coli: acetyl-CoA + apramycin -> CoA + N3'-acetylapramycin (a wide range of antibiotics containing the 2-deoxystreptamine ring can act as acceptors, including gentamicin, kanamycin, tobramycin, neomycin) [Davies 1978]; acetyl-CoA + gentamicin C1 -> CoA + N3'-acetylgentamicin C1 [Biddlecome 1976]; acetyl-CoA + kanamycin A -> CoA + N3'-acetylkanamycin A [Biddlecome 1976, Green 2010]; acetyl-CoA + neomycin B -> CoA + ? [Biddlecome 1976, Bongaerts 1988]; acetyl-CoA + sisomicin -> CoA + N3'-acetylsisomicin (best substrate) [Biddlecome 1976, Bongaerts 1988]; acetyl-CoA + tobramycin -> CoA + N3'-acetyltobramycin [Biddlecome 1976, Williams 1978, Magalhaes 2005]; no substrates are amikacin [Biddlecome 1976]; acetyl-CoA + gentamicin C1a -> CoA + N3'-acetylgentamicin C1a [Williams 1978, Bongaerts 1988, Gomez-Lus 1989]; acetyl-CoA + sisomicin -> CoA + N3'-acetylsisomicin [Williams 1978]; acetyl-CoA + dibekacin -> CoA + N3''-acetyldibekacin [Bongaerts 1988]; acetyl-CoA + netilmicin -> CoA + N3'-acetylnetilmicin (the much higher treshold value for the modification of netilmicin as compared with the one for the modification of sisomicin is due to the 1-N side chain) [Bongaerts 1988]; acetyl-CoA + dactimicin -> CoA + N4-acetyldactamicin + N4,N6'-diacetyldactimicin (the percentage of dactimicin affinity relative to gentamicin C1a is very high (74.6%) only with AAC(3)-I, to the most other enzymes tested, in spite of the bifunctional AAC(6')/APH(2''), dactamicin is stable) [Gomez-Lus 1989]; acetyl-CoA + amikacin -> CoA + N3'-acetylamikacin [Magalhaes 2005]; acetyl-CoA + apramycin -> CoA + N3'-acetylapramycin [Magalhaes 2005]; acetyl-CoA + butirosin -> CoA + N3'-acetylbutirosin [Magalhaes 2005]; acetyl-CoA + gentamicin -> CoA + N3'-acetylgentamicin [Magalhaes 2005]; acetyl-CoA + kanamycin -> CoA + N3'-acetylkanamycin [Magalhaes 2005]; acetyl-CoA + neomycin -> CoA + ? [Magalhaes 2005]; acetyl-CoA + netilmicin -> CoA + N3'-acetylnetilmicin [Magalhaes 2005]; acetyl-CoA + paromomycin -> CoA + N3'-acetylparomomycin [Magalhaes 2005]; acetyl-CoA + ribostamycin -> CoA + ? [Magalhaes 2005]; acetyl-CoA + sisomycin -> CoA + N3'-acetylsisomycin [Magalhaes 2005]; butyryl-CoA + ribostamycin -> CoA + ? [Magalhaes 2005]; desulfo-CoA + ribostamycin -> ? [Magalhaes 2005]; malonyl-CoA + ribostamycin -> CoA + ? [Magalhaes 2005]; propionyl-CoA + ribostamycin -> CoA + ? [Magalhaes 2005]; 4-bromo-thiophene-2-carbonyl-S-CoA + amikacin -> ? [Green 2010]; 4-bromo-thiophene-2-carbonyl-S-CoA + gentamicin -> ? [Green 2010]
Substrates and products in Escherichia coli: 4-bromo-thiophene-2-carbonyl-S-CoA + neomycin B -> ? [Green 2010]; 4-bromo-thiophene-2-carbonyl-S-CoA + paromomycin -> ? [Green 2010]; 4-bromo-thiophene-2-carbonyl-S-CoA + tobramycin -> ? [Green 2010]; 5-bromo-thiophene-2-carbonyl-S-CoA + kanamycin A -> ? [Green 2010]; 5-bromo-thiophene-2-carbonyl-S-CoA + neomycin B -> ? [Green 2010]; 6-fluoropicolinyl-CoA + neomycin B -> ? [Green 2010]; acetyl-CoA + amikacin -> CoA + N3'-acetyl-amikacin [Green 2010]; acetyl-CoA + gentamicin -> CoA + N3'-acetyl-gentamicin [Green 2010]; acetyl-CoA + neomycin B -> CoA + N3-acetyl-neomycin B [Green 2010]; acetyl-CoA + paromomycin -> CoA + N3'-acetyl-paromomycin [Green 2010]; acetyl-CoA + sisomicin -> CoA + N3'-acetyl-sisomicin [Green 2010]; acetyl-CoA + tobramycin -> CoA + N3'-acetyl-tobramycin [Green 2010]; butyryl-CoA + kanamycin A -> CoA + N3'-butyryl-kanamycin A [Green 2010]; glutaryl-CoA + kanamycin A -> ? [Green 2010]; glycyl-CoA + amikacin -> CoA + N3'-glycyl-amikacin [Green 2010]; glycyl-CoA + gentamicin -> CoA + N3'-glycyl-gentamicin [Green 2010]; glycyl-CoA + kanamycin A -> CoA + N3'-glycyl-kanamycin A [Green 2010]; glycyl-CoA + neomycin B -> CoA + N3-glycylneomycin B [Green 2010]; glycyl-CoA + sisomicin -> CoA + N3'-glycyl-sisomicin [Green 2010]; malonyl-CoA + amikacin -> CoA + N3'-malonyl-amikacin [Green 2010]; malonyl-CoA + gentamicin -> CoA + N3'-malonyl-gentamicin [Green 2010]; malonyl-CoA + neomycin B -> CoA + N3-malonylneomycin B [Green 2010]; methylmalonyl-CoA + neomycin B -> CoA + N3-methylmalonylneomycin B [Green 2010]; no activity with benzoyl-CoA, acetoacetyl-CoA, crotonyl-CoA, isovaleryl-CoA, palmitoyl-CoA, and DL-3-hydroxy-butyryl-CoA by AAC(6')-APH(2'') [Green 2010]; N-propionyl-CoA + amikacin -> CoA + N3'-propionyl-amikacin [Green 2010]; N-propionyl-CoA + gentamicin -> CoA + N3'-propionyl-gentamicin [Green 2010]; N-propionyl-CoA + kanamycin A -> CoA + N3'-propionyl-kanamycin A [Green 2010]; N-propionyl-CoA + neomycin B -> CoA + N3-propionylneomycin B [Green 2010]; N-propionyl-CoA + paromomycin -> CoA + N3'-propionyl-paromomycin [Green 2010]; N-propionyl-CoA + sisomicin -> CoA + N3'-propionyl-sisomicin [Green 2010]; N-propionyl-CoA + tobramycin -> CoA + N3'-propionyl-tobramycin [Green 2010]
Inhibitors (-) in Escherichia coli: acetyltobramycin [Williams 1978]; amikacin [Williams 1978]; butyryl-CoA (dead-end inhibition pattern) [Williams 1978]; CoA (product inhibition) [Williams 1978]; gentamicin C1a (substrate inhibition) [Williams 1978]; inhibition kinetics [Williams 1978]; N3-Acetyltobramycin (product inhibition) [Williams 1978]; neomycin [Williams 1978]; ribostamycin [Williams 1978, Magalhaes 2005]; desulfo-CoA [Magalhaes 2005]; netilmicin [Magalhaes 2005]
KM in Escherichia coli: kinetic pattern [Williams 1978]; 0.00012 mM for gentamicin C1a [Williams 1978]; 0.0013 mM for acetyl-CoA (cosubstrate gentamicin C1a) [Williams 1978]; 0.0016 mM for tobramycin [Williams 1978]; 0.0017 mM for acetyl-CoA (cosubstrate tobramycin) [Williams 1978]; 0.00015 mM for paromomycin (in 50 mM HEPES, pH 7.5 and 0.1 mM 4,4'-dithiodipyridine, at pH 7.8 and 25°C) [Magalhaes 2005]; 0.00033 mM for sisomycin (in 50 mM HEPES, pH 7.5 and 0.1 mM 4,4'-dithiodipyridine, at pH 7.8 and 25°C) [Magalhaes 2005]; 0.00036 mM for neomycin (in 50 mM HEPES, pH 7.5 and 0.1 mM 4,4'-dithiodipyridine, at pH 7.8 and 25°C) [Magalhaes 2005]; 0.00067 mM for apramycin (in 50 mM HEPES, pH 7.5 and 0.1 mM 4,4'-dithiodipyridine, at pH 7.8 and 25°C) [Magalhaes 2005]; 0.00097 mM for gentamycin (in 50 mM HEPES, pH 7.5 and 0.1 mM 4,4'-dithiodipyridine, at pH 7.8 and 25°C) [Magalhaes 2005]; 0.00142 mM for tobramycin (in 50 mM HEPES, pH 7.5 and 0.1 mM 4,4'-dithiodipyridine, at pH 7.8 and 25°C) [Magalhaes 2005]; 0.0031 mM for ribostamycin (in 50 mM HEPES, pH 7.5 and 0.1 mM 4,4'-dithiodipyridine, at pH 7.8 and 25°C) [Magalhaes 2005]; 0.042 mM for netilmicin (in 50 mM HEPES, pH 7.5 and 0.1 mM 4,4'-dithiodipyridine, at pH 7.8 and 25°C) [Magalhaes 2005]; 0.086 mM for acetyl-CoA (in 50 mM HEPES, pH 7.5 and 0.1 mM 4,4'-dithiodipyridine, at pH 7.8 and 25°C) [Magalhaes 2005]; 0.237 mM for butirosin (in 50 mM HEPES, pH 7.5 and 0.1 mM 4,4'-dithiodipyridine, at pH 7.8 and 25°C) [Magalhaes 2005]; 0.238 mM for kanamycin A (in 50 mM HEPES, pH 7.5 and 0.1 mM 4,4'-dithiodipyridine, at pH 7.8 and 25°C) [Magalhaes 2005]; 0.477 mM for malonyl-CoA (in 50 mM HEPES, pH 7.5 and 0.1 mM 4,4'-dithiodipyridine, at pH 7.8 and 25°C) [Magalhaes 2005]; 0.499 mM for propionyl-CoA (in 50 mM HEPES, pH 7.5 and 0.1 mM 4,4'-dithiodipyridine, at pH 7.8 and 25°C) [Magalhaes 2005]; 1.16 mM for butyryl-CoA (in 50 mM HEPES, pH 7.5 and 0.1 mM 4,4'-dithiodipyridine, at pH 7.8 and 25°C) [Magalhaes 2005]; 11.07 mM for amikacin (in 50 mM HEPES, pH 7.5 and 0.1 mM 4,4'-dithiodipyridine, at pH 7.8 and 25°C) [Magalhaes 2005]; 0.00057 mM for sisomicin (pH 6.6, with n-propionyl-CoA, His-tagged enzyme expressed from vector pET22b) [Green 2010]; 0.00096 mM for amikacin (pH 6.6, with acetyl-CoA, His-tagged enzyme expressed from vector pET22b) [Green 2010]; 0.0015 mM for sisomicin (pH 6.6, with acetyl-CoA, His-tagged enzyme expressed from vector pET22b) [Green 2010]; 0.002 mM for kanamycin A (pH 6.6, with acetyl-CoA, His-tagged enzyme expressed from vector pET28a) [Green 2010]
KM in Escherichia coli: 0.0021 mM for amikacin (pH 6.6, with n-propionyl-CoA, His-tagged enzyme expressed from vector pET22b) [Green 2010]; 0.0027 mM for tobramycin (pH 6.6, with acetyl-CoA, His-tagged enzyme expressed from vector pET22b) [Green 2010]; 0.0029 mM for gentamicin (pH 6.6, with n-propionyl-CoA, His-tagged enzyme expressed from vector pET22b) [Green 2010]; 0.0031 mM for neomycin B (pH 6.6, with n-propionyl-CoA, His-tagged enzyme expressed from vector pET22b) [Green 2010]; 0.0033 mM for kanamycin A (pH 6.6, with acetyl-CoA, His-tagged enzyme expressed from vector Int-pET19b-pps) [Green 2010]; 0.0046 mM for gentamicin (pH 6.6, with acetyl-CoA, His-tagged enzyme expressed from vector pET22b) [Green 2010]; 0.0048 mM for kanamycin A (pH 6.6, with n-propionyl-CoA, His-tagged enzyme expressed from vector pET28a) [Green 2010]; 0.0054 mM for tobramycin (pH 6.6, with n-propionyl-CoA, His-tagged enzyme expressed from vector pET22b) [Green 2010]; 0.0055 mM for kanamycin A (pH 6.6, with acetyl-CoA, His-tagged enzyme expressed from vector pET22b) [Green 2010]; 0.0091 mM for kanamycin A (pH 6.6, with n-propionyl-CoA, His-tagged enzyme expressed from vector Int-pET19b-pps) [Green 2010]; 0.0099 mM for kanamycin A (pH 6.6, with acetyl-CoA, untagged enzyme expressed from vector Int-pET19b-pps) [Green 2010]; 0.0111 mM for kanamycin A (pH 6.6, with n-propionyl-CoA, His-tagged enzyme expressed from vector pET22b) [Green 2010]; 0.0135 mM for kanamycin A (pH 6.6, with n-propionyl-CoA, untagged enzyme expressed from vector Int-pET19b-pps) [Green 2010]; 0.0148 mM for neomycin B (pH 6.6, with acetyl-CoA, His-tagged enzyme expressed from vector pET22b) [Green 2010]; 0.0189 mM for gentamicin (pH 6.6, with malonyl-CoA, His-tagged enzyme expressed from vector pET22b) [Green 2010]; 0.0716 mM for amikacin (pH 6.6, with malonyl-CoA, His-tagged enzyme expressed from vector pET22b) [Green 2010]
kcat in Escherichia coli: 0.3 s-1 for butyryl-CoA (in 50 mM HEPES, pH 7.5 and 0.1 mM 4,4'-dithiodipyridine, at pH 7.8 and 25°C) [Magalhaes 2005]; 0.5 s-1 for amikacin (in 50 mM HEPES, pH 7.5 and 0.1 mM 4,4'-dithiodipyridine, at pH 7.8 and 25°C) [Magalhaes 2005]; 3.5 s-1 for butirosin (in 50 mM HEPES, pH 7.5 and 0.1 mM 4,4'-dithiodipyridine, at pH 7.8 and 25°C) [Magalhaes 2005]; 9 s-1 for malonyl-CoA (in 50 mM HEPES, pH 7.5 and 0.1 mM 4,4'-dithiodipyridine, at pH 7.8 and 25°C) [Magalhaes 2005]; 15 s-1 for paromomycin (in 50 mM HEPES, pH 7.5 and 0.1 mM 4,4'-dithiodipyridine, at pH 7.8 and 25°C) [Magalhaes 2005]; 32 s-1 for netilmicin (in 50 mM HEPES, pH 7.5 and 0.1 mM 4,4'-dithiodipyridine, at pH 7.8 and 25°C) [Magalhaes 2005]; 33 s-1 for propionyl-CoA (in 50 mM HEPES, pH 7.5 and 0.1 mM 4,4'-dithiodipyridine, at pH 7.8 and 25°C) [Magalhaes 2005]; 39 s-1 for acetyl-CoA (in 50 mM HEPES, pH 7.5 and 0.1 mM 4,4'-dithiodipyridine, at pH 7.8 and 25°C) [Magalhaes 2005]; 40 s-1 for gentamycin (in 50 mM HEPES, pH 7.5 and 0.1 mM 4,4'-dithiodipyridine, at pH 7.8 and 25°C) [Magalhaes 2005]; 51 s-1 for sisomycin (in 50 mM HEPES, pH 7.5 and 0.1 mM 4,4'-dithiodipyridine, at pH 7.8 and 25°C) [Magalhaes 2005]; 60 s-1 for neomycin (in 50 mM HEPES, pH 7.5 and 0.1 mM 4,4'-dithiodipyridine, at pH 7.8 and 25°C) [Magalhaes 2005]; 61 s-1 for apramycin (in 50 mM HEPES, pH 7.5 and 0.1 mM 4,4'-dithiodipyridine, at pH 7.8 and 25°C) [Magalhaes 2005]; 80 s-1 for kanamycin A (in 50 mM HEPES, pH 7.5 and 0.1 mM 4,4'-dithiodipyridine, at pH 7.8 and 25°C) [Magalhaes 2005]; 146 s-1 for ribostamycin (in 50 mM HEPES, pH 7.5 and 0.1 mM 4,4'-dithiodipyridine, at pH 7.8 and 25°C) [Magalhaes 2005]; 162 s-1 for tobramycin (in 50 mM HEPES, pH 7.5 and 0.1 mM 4,4'-dithiodipyridine, at pH 7.8 and 25°C) [Magalhaes 2005]; 0.012 s-1 for kanamycin A (pH 6.6, with acetyl-CoA, His-tagged enzyme expressed from vector pET28a) [Green 2010]; 0.017 s-1 for kanamycin A (pH 6.6, with n-propionyl-CoA, His-tagged enzyme expressed from vector pET28a) [Green 2010]; 0.041 s-1 for gentamicin (pH 6.6, with malonyl-CoA, His-tagged enzyme expressed from vector pET22b) [Green 2010]; 0.044 s-1 for kanamycin A (pH 6.6, with n-propionyl-CoA, His-tagged enzyme expressed from vector Int-pET19b-pps) [Green 2010]; 0.076 s-1 for neomycin B (pH 6.6, with n-propionyl-CoA, His-tagged enzyme expressed from vector pET22b) [Green 2010]; 0.089 s-1 for tobramycin (pH 6.6, with n-propionyl-CoA, His-tagged enzyme expressed from vector pET22b) [Green 2010]
kcat in Escherichia coli: 0.121 s-1 for sisomicin (pH 6.6, with n-propionyl-CoA, His-tagged enzyme expressed from vector pET22b) [Green 2010]; 0.123 s-1 for gentamicin (pH 6.6, with n-propionyl-CoA, His-tagged enzyme expressed from vector pET22b) [Green 2010]; 0.124 s-1 for amikacin (pH 6.6, with n-propionyl-CoA, His-tagged enzyme expressed from vector pET22b) [Green 2010]; 0.126 s-1 for amikacin (pH 6.6, with acetyl-CoA, His-tagged enzyme expressed from vector pET22b) [Green 2010]; 0.134 s-1 for kanamycin A (pH 6.6, with n-propionyl-CoA, His-tagged enzyme expressed from vector pET22b) [Green 2010]; 0.144 s-1 for kanamycin A (pH 6.6, with n-propionyl-CoA, untagged enzyme expressed from vector Int-pET19b-pps) [Green 2010]; 0.146 s-1 for amikacin (pH 6.6, with malonyl-CoA, His-tagged enzyme expressed from vector pET22b) [Green 2010]; 0.163 s-1 for kanamycin A (pH 6.6, with acetyl-CoA, His-tagged enzyme expressed from vector Int-pET19b-pps) [Green 2010]; 0.173 s-1 for sisomicin (pH 6.6, with acetyl-CoA, His-tagged enzyme expressed from vector pET22b) [Green 2010]; 0.179 s-1 for tobramycin (pH 6.6, with acetyl-CoA, His-tagged enzyme expressed from vector pET22b) [Green 2010]; 0.182 s-1 for gentamicin (pH 6.6, with acetyl-CoA, His-tagged enzyme expressed from vector pET22b) [Green 2010]; 0.188 s-1 for neomycin B (pH 6.6, with acetyl-CoA, His-tagged enzyme expressed from vector pET22b) [Green 2010]; 0.3 s-1 for kanamycin A (pH 6.6, with acetyl-CoA, His-tagged enzyme expressed from vector pET22b) [Green 2010]; 0.559 s-1 for kanamycin A (pH 6.6, with acetyl-CoA, untagged enzyme expressed from vector Int-pET19b-pps) [Green 2010]
Localisation in Escherichia coli: soluble [Davies 1978]
Subunits in Escherichia coli: dimer (2 * 28000, enzyme in solution) [Magalhaes 2005]
Molecular weight in Escherichia coli: 28000 Da (2 * 28000, enzyme in solution) [Magalhaes 2005]; 54000 Da (dynamic light scattering) [Magalhaes 2005]; 55750 Da (calculated from amino acid sequence) [Magalhaes 2005]; 60000 Da (Sephacryl-S200 gel filtration) [Magalhaes 2005]
pH optimum in Escherichia coli: 8 (corresponds to the plateau region of the pH profile, where the velocity is maximal and the variations in velocity due to changes in pH are smallest) [Magalhaes 2005]; 6.6 (assay at) [Green 2010]
Temperature optimum in Escherichia coli: 30 °C (assay at) [Biddlecome 1976]; 25 °C (assay at) [Williams 1978]
pI in Escherichia coli: 5.7 (calculated from amino acid sequence) [Magalhaes 2005]
Cloning in Escherichia coli: expressed in the pET-23a(+) expression vector [Magalhaes 2005]; expression of C- or N-terminally His-tagged enzyme from vectors pET22b, and pET28a or Int-pET19b-pps, respectively [Green 2010]
Purification in Escherichia coli: partial [Bongaerts 1988]; Fast Flow Q-Sepharose anion exchange column chromatography and Phenyl Sepharose column chromatography [Magalhaes 2005]
Application in Escherichia coli: medicine (studies on the novel aminoglycoside antibiotic apramycin) [Davies 1978]; synthesis (development of a methodology that utilizes aminoglycoside acetyltransferase and unnatural acyl-CoA analogues for the chemoenzymatic generation of regioselectively N-acylatedaminoglycoside analogues. Aminoglycosides are broad-spectrum antibiotics commonly used for the treatment of serious bacterial infections) [Green 2010]
Names used in Escherichia coli: AAC(3)-IV [Magalhaes 2005, Green 2010]; AAC3-IV aminoglycoside acetyltransferase [Magalhaes 2005]; aminoglycoside 3-N-acetyltransferase [Magalhaes 2005]; AAC [Green 2010]; AAC(6')-APH(2'') [Green 2010]; aminoglycoside acetyltransferase [Green 2010]

Protein in Pseudomonas aeruginosa: aac(3)-Ic (Q83V16) (phenotype of VA-182/00) [Riccio 2003]; studied in [Biddlecome 1976, Coombe 1982, Norris 2010a, Norris 2010b]; plasmid pPK237 transferred to and expressed in Escherichia coli K12 [Angelatou 1982]; aac(3)-IIIb (Q51405) [Norris 2014, Kumar 2018]
Substrates and products in Pseudomonas aeruginosa: acetyl-CoA + amikacin -> CoA + N3'-acetylamikacin (wild-type and recombinant enzyme) [Riccio 2003]; acetyl-CoA + gentamicin -> CoA + N3'-acetylgentamicin (wild-type and recombinant enzyme) [Riccio 2003]; acetyl-CoA + isepamycin -> CoA + N3'-acetylisepamycin (wild-type and recombinant enzyme) [Riccio 2003]; acetyl-CoA + kanamycin -> CoA + N3'-acetylkanamycin (wild-type and recombinant enzyme) [Riccio 2003]; acetyl-CoA + neomycin -> CoA + N2'-acetylneomycin (wild-type and recombinant enzyme) [Riccio 2003]; acetyl-CoA + netilmicin -> CoA + N3'-acetylnetilmicin (wild-type and recombinant enzyme) [Riccio 2003]; acetyl-CoA + sisomicin -> CoA + N3'-acetylsisomicin (wild-type and recombinant enzyme) [Riccio 2003]; acetyl-CoA + spectinomycin -> CoA + N3'-acetylspectinomycin (wild-type and recombinant enzyme) [Riccio 2003]; acetyl-CoA + streptomycin -> CoA + ? (wild-type and recombinant enzyme) [Riccio 2003]; acetyl-CoA + tobramycin -> CoA + N3'-acetyltobramycin (wild-type and recombinant enzyme) [Riccio 2003]; acetyl-CoA + gentamicin C1 -> CoA + N3'-acetylgentamicin C1 [Biddlecome 1976]; acetyl-CoA + kanamycin A -> CoA + N3'-acetylkanamycin A [Biddlecome 1976, Norris 2010a, Norris 2010b, Norris 2014]; acetyl-CoA + sisomicin -> CoA + N3'-acetylsisomicin (best substrate) [Biddlecome 1976]; acetyl-CoA + tobramycin -> CoA + N3'-acetyltobramycin [Biddlecome 1976, Norris 2010a, Norris 2014]; no substrates are amikacin [Biddlecome 1976, Angelatou 1982]; acetyl-CoA + dibekacin -> CoA + N3''-acetyldibekacin (acetylation at 8% the rate of gentamicin C1) [Angelatou 1982]; acetyl-CoA + gentamicin A -> CoA + N3'-acetylgentamicin A (acetylation at 6% the rate of gentamicin C1) [Angelatou 1982]; acetyl-CoA + gentamicin C -> CoA + N3'-acetylgentamicin C (acetylation at 86% the rate of gentamicin C1) [Angelatou 1982]; acetyl-CoA + gentamicin C1 -> CoA + N3'-acetylgentamicin C1 (best substrate) [Angelatou 1982]; acetyl-CoA + gentamicin C1a -> CoA + N3'-acetylgentamicin C1a (acetylation at 60% the rate of gentamicin C1) [Angelatou 1982]; acetyl-CoA + gentamicin C2 -> CoA + N3'-acetylgentamicin C2 (acetylation at 84% the rate of gentamicin C1) [Angelatou 1982]; acetyl-CoA + kanamycin A -> CoA + N3'-acetylkanamycin A (acetylation at 7% the rate of gentamicin C1) [Angelatou 1982]; acetyl-CoA + sisomicin -> CoA + N3'-acetylsisomicin (acetylation at 51% the rate of gentamicin C1) [Angelatou 1982]; acetyl-CoA + tobramycin -> CoA + N3'-acetyltobramycin (acetylation at 6% the rate of gentamicin C1) [Angelatou 1982]
Substrates and products in Pseudomonas aeruginosa: lividomycin A, butirosin A and B [Angelatou 1982]; acetyl-CoA + sisomicin -> CoA + N3'-acetylsisomicin [Coombe 1982]; acetyl-CoA + kanamycin B -> CoA + N3'-acetylkanamycin B [Norris 2010a, Norris 2014]; acetyl-CoA + lividomycin A -> CoA + ? [Norris 2010a]; acetyl-CoA + neomycin B -> CoA + N3-acetyl-neomycin B [Norris 2010a]; acetyl-CoA + paromomycin -> CoA + N3'-acetyl-paromomycin [Norris 2010a]; acetyl-CoA + ribostamycin -> CoA + ? [Norris 2010a]; acetyl-CoA + sisomycin -> CoA + N3'-acetylsisomycin [Norris 2010a, Norris 2014]; enzyme displays molecular size-dependent stoichiometry where binding stoichiometries are 1.5-2.0 for small antibiotics and 1.0 for larger. Antibiotic-enzyme interaction occurs with a favorable enthalpy and a compensating unfavorable entropy. The presence of coenzyme A significantly increases the affinity of the antibioticthe enthalpy of binding becomes more favored by 1.7-10.0fold in the presence of the cosubstrate CoASH, while the entropy becomes 2.0-22.5fold less favored. The overall free energy change is still only 1.0-1.9 kcal/mol from binary to ternary for all antibiotics tested, similar to those for other aminoglycoside-modifying enzymes [Norris 2010a]; acetyl-CoA + neomycin B -> CoA + N3-acetylneomycin B [Norris 2010b]; malonyl-CoA + kanamycin A -> CoA + N3'-malonylkanamycin A [Norris 2010b]; CoASH associates with a high-affinity, catalytic site and with a secondary, low-affinity site that overlaps with the antibiotic binding pocket. The binding of CoASH to the high-affinity site occurs with a small, unfavorable enthalpy and a favorable entropy. Binding to the second site is highly exothermic and is accompanied by an unfavorable entropic contribution. The presence of an aminoglycoside alters the binding of CoASH to the enzyme dramatically such that the binding occurs with a favorable enthalpy and an unfavorable entropy. This is irrespective of which aminoglycoside is the cosubstrate and occurs without a significant change in the affinity of CoASH for the enzyme. The presence of antibiotics eliminates binding of CoASH to the second site [Norris 2010b]; n-propionyl-CoA + kanamycin A -> CoA + N3'-n-propionylkanamycin A [Norris 2010b]; acetyl-CoA + neomycin -> CoA + N3-acetylneomycin [Norris 2014]; acetyl-CoA + paromomycin -> CoA + N3-acetylparamomycin [Norris 2014]; acetyl-CoA + ribostamycin -> CoA + N3-acetylribostamycin [Norris 2014]; isoform AAC-IIIb demonstrates fast antibiotic turnover rates, high antibiotic affinity. Aminoglycoside binding becomes more enthalpically favored and entropically disfavored when CoASH is complexed to AAC-IIIb. The enzyme catalytically and enthalpically favor those aminoglycosides with amine groups at the 2' carbon and show an increase in affinity of all aminoglycosides when CoASH is present [Norris 2014]
Metals and ions in Pseudomonas aeruginosa: Ca2+ (1.0 mM, about 100% activity enhancement) [Angelatou 1982]; Mg2+ (1.5 mM, about 100% activity enhancement) [Angelatou 1982]; NH4+ (slight activation) [Angelatou 1982]
Inhibitors (-) in Pseudomonas aeruginosa: EDTA (above 0.5 mM) [Angelatou 1982]; no inhibition by NH4+, K+, Na+, DTT, N-methylmaleimide [Angelatou 1982]; Zn2+ [Angelatou 1982]; kanamycin A (substrate inhibition) [Coombe 1982, Norris 2010a]; tobramycin (substrate inhibition) [Coombe 1982, Norris 2010a]; kanamycin B (substrate inhibition) [Norris 2010a]; only small aminoglycosides without intraring constraints show substrate inhibition [Norris 2010a]; ribostamycin (substrate inhibition) [Norris 2010a]
Ki in Pseudomonas aeruginosa: 0.0059 mM for ribostamycin (pH 7.6, 25°C) [Norris 2010a]; 0.381 mM for kanamycin A (pH 7.6, 25°C) [Norris 2010a]
KM in Pseudomonas aeruginosa: 0.066 mM for gentamicin C1 [Angelatou 1982]; 0.000724 mM for sisomicin (pH 7.2, 34°C) [Coombe 1982]; 0.0012 mM for neomycin B (pH 7.6, 25°C) [Norris 2010a]; 0.0013 mM for tobramycin (pH 7.6, 25°C) [Norris 2010a, Norris 2014]; 0.0015 mM for sisomycin (pH 7.6, 25°C) [Norris 2010a, Norris 2014]; 0.0023 mM for ribostamycin (pH 7.6, 25°C) [Norris 2010a]; 0.0026 mM for kanamycin B (pH 7.6, 25°C) [Norris 2010a, Norris 2014]; 0.0033 mM for paromomycin (pH 7.6, 25°C) [Norris 2010a]; 0.0036 mM for lividomycin A (pH 7.6, 25°C) [Norris 2010a]; 0.0048 mM for kanamycin A (pH 7.6, 25°C) [Norris 2010a, Norris 2014]; 0.0154 mM for acetyl-CoA (cosubstrate kanamycin A, pH 7.6, 25°C) [Norris 2010b]; 0.0886 mM for n-propionyl-CoA (cosubstrate kanamycin A, pH 7.6, 25°C) [Norris 2010b]; 0.17 mM for acetyl-CoA (cosubstrate neomycin B, pH 7.6, 25°C) [Norris 2010b]; 0.234 mM for malonyl-CoA (cosubstrate kanamycin A, pH 7.6, 25°C) [Norris 2010b]
kcat in Pseudomonas aeruginosa: 9.5 s-1 for neomycin B (pH 7.6, 25°C) [Norris 2010a]; 23.5 s-1 for ribostamycin (pH 7.6, 25°C) [Norris 2010a]; 33.6 s-1 for paromomycin (pH 7.6, 25°C) [Norris 2010a]; 33.8 s-1 for lividomycin A (pH 7.6, 25°C) [Norris 2010a]; 46.3 s-1 for sisomycin (pH 7.6, 25°C) [Norris 2010a]; 47.8 s-1 for tobramycin (pH 7.6, 25°C) [Norris 2010a]; 51.4 s-1 for kanamycin A (pH 7.6, 25°C) [Norris 2010a]; 54.5 s-1 for kanamycin B (pH 7.6, 25°C) [Norris 2010a]; 5.7 s-1 for malonyl-CoA (cosubstrate kanamycin A, pH 7.6, 25°C) [Norris 2010b]; 10.2 s-1 for n-propionyl-CoA (cosubstrate kanamycin A, pH 7.6, 25°C) [Norris 2010b]; 10.5 s-1 for acetyl-CoA (cosubstrate neomycin B, pH 7.6, 25°C) [Norris 2010b]; 39.4 s-1 for acetyl-CoA (cosubstrate kanamycin A, pH 7.6, 25°C) [Norris 2010b]; 10 s-1 for neomycin (pH 7.6, 25°C) [Norris 2014]; 24 s-1 for ribostamycin (pH 7.6, 25°C) [Norris 2014]; 34 s-1 for neomycin E (pH 7.6, 25°C) [Norris 2014]; 46 s-1 for sisomycin (pH 7.6, 25°C) [Norris 2014]; 48 s-1 for tobramycin (pH 7.6, 25°C) [Norris 2014]; 51 s-1 for kanamycin A (pH 7.6, 25°C) [Norris 2014]; 55 s-1 for kanamycin B (pH 7.6, 25°C) [Norris 2014]
kcat/KM in Pseudomonas aeruginosa: 9100 mM-1 s-1 for neomycin B (pH 7.6, 25°C) [Norris 2010a]; 9500 mM-1 s-1 for lividomycin A (pH 7.6, 25°C) [Norris 2010a]; 10600 mM-1 s-1 for ribostamycin (pH 7.6, 25°C) [Norris 2010a]; 10800 mM-1 s-1 for paromomycin (pH 7.6, 25°C) [Norris 2010a]; 11200 mM-1 s-1 for kanamycin A (pH 7.6, 25°C) [Norris 2010a]; 33400 mM-1 s-1 for sisomycin (pH 7.6, 25°C) [Norris 2010a]; 34400 mM-1 s-1 for kanamycin B (pH 7.6, 25°C) [Norris 2010a]; 60500 mM-1 s-1 for tobramycin (pH 7.6, 25°C) [Norris 2010a]; 30 mM-1 s-1 for malonyl-CoA (cosubstrate kanamycin A, pH 7.6, 25°C) [Norris 2010b]; 120 mM-1 s-1 for n-propionyl-CoA (cosubstrate kanamycin A, pH 7.6, 25°C) [Norris 2010b]; 600 mM-1 s-1 for acetyl-CoA (cosubstrate neomycin B, pH 7.6, 25°C) [Norris 2010b]; 2600 mM-1 s-1 for acetyl-CoA (cosubstrate kanamycin A, pH 7.6, 25°C) [Norris 2010b]; 10600 mM-1 s-1 for kanamycin A (pH 7.6, 25°C) [Norris 2014]; 21200 mM-1 s-1 for kanamycin B (pH 7.6, 25°C) [Norris 2014]; 30700 mM-1 s-1 for sisomycin (pH 7.6, 25°C) [Norris 2014]; 36900 mM-1 s-1 for tobramycin (pH 7.6, 25°C) [Norris 2014]
Specific activity in Pseudomonas aeruginosa: 34 µmol/min/mg [Angelatou 1982]; Vmax 0.102 (sisomicin), pH 7.2, 34°C [Coombe 1982]; 9.743 µmol/min/mg (pH 7.2, 34°C) [Coombe 1982]
Localisation in Pseudomonas aeruginosa: soluble [Riccio 2003]
Molecular weight in Pseudomonas aeruginosa: amino acid analysis [Angelatou 1982]; 39000 Da [Coombe 1982]
pH optimum in Pseudomonas aeruginosa: 7-7.6 [Angelatou 1982]
Temperature optimum in Pseudomonas aeruginosa: 30 °C (assay at) [Biddlecome 1976]; 37 °C (assay at) [Angelatou 1982]
Thermal stability in Pseudomonas aeruginosa: 40 °C (above, inactivation within 2 min) [Angelatou 1982]
Stability in Pseudomonas aeruginosa: dialysis against EDTA with subsequent Mg2+-addition to dialyzed enzyme has no effect on activity [Angelatou 1982]; gel filtration leads to complete inactivation [Angelatou 1982]; enzyme activity is significantly stabilized when preparations contain substrate [Coombe 1982]
Storage in Pseudomonas aeruginosa: -20°C, partially purified, several months [Angelatou 1982]; -20°C, purified, several days [Angelatou 1982]
Crystal structure in Pseudomonas aeruginosa: in the apo form, in binary drug (sisomicin, neomycin, and paromomycin) and coenzyme A complexes, and in the ternary neomycin-CoASH complex [Kumar 2018]
Cloning in Pseudomonas aeruginosa: expression in Escherichia coli DH5alpha [Riccio 2003]; Pseudomonas aeruginosa plasmid pPK237 transferred to and expressed in Escherichia coli K12 [Angelatou 1982]; expression in Escherichia coli [Norris 2010a]
Purification in Pseudomonas aeruginosa: plasmid pPK237 transferred to and expressed in E. coli K12, affinity chromatography [Angelatou 1982]
Names used in Pseudomonas aeruginosa: AAC(3) [Coombe 1982]; aminoglycoside 3-acetyltransferase [Coombe 1982]; AAC (3)-IIIb [Norris 2010a]; Aac(3)-IIIb [Norris 2014, Kumar 2018]; AAC-IIIb [Kumar 2018]; aminoglycoside N3-acetyltransferase-IIIb [Kumar 2018]

References:
[Davies 1978] Davies, J.; O'Connor, S. Enzymatic modification of aminoglycoside antibiotics: 3-N-acetyltransferase with broad specificity that determines resistance to the novel aminoglycoside apramycin (1978), Antimicrob. Agents Chemother., 14, 69-72.
[Riccio 2003] Riccio, M.L.; Docquier, J.D.; Dell'Amico, E.; Luzzaro, F.; Amicosante, G.; Rossolini, G.M. Novel 3-N-aminoglycoside acetyltransferase gene, aac(3)-Ic, from a Pseudomonas aeruginosa integron (2003), Antimicrob. Agents Chemother., 47, 1746-1748.
[Biddlecome 1976] Biddlecome, S.; Haas, M.; Davies, J.; Rane, D.F.; Daniels, P.J.L. Enzymatic modification of aminoglycoside antibiotics: a new 3-N-acetylating enzyme from a Pseudomonas aeruginosa isolate (1976), Antimicrob. Agents Chemother., 9, 951-955.
[Angelatou 1982] Angelatou, F.; Litsas, S.B.; Kontomichalou, P. Purification and properties of two gentamicin-modifying enzymes, coded by a single plasmid pPK237 originating from Pseudomonas aeruginosa (1982), J. Antibiot., 35, 235-244.
[Williams 1978] Williams, J.W.; Northrop, D.B. Kinetic mechanisms of gentamicin acetyltransferase I. Antibiotic-dependent shift from rapid to nonrapid equilibrium random mechanisms (1978), J. Biol. Chem., 253, 5902-5907.
[Bongaerts 1988] Bongaerts, Ger P.A.; Vliegenthart, John S. Effect of aminoglycoside concentration on reaction rates of aminoglycoside-modifying enzymes (1988), Antimicrob. Agents Chemother., 32, 740-746.
[Gomez-Lus 1989] Gomez-Lus, R.; Gomez-Lus, S.; Goni, M.P.; Rivera, M.J.; Martin, C.; Rubio-Calvo, M.C. Stability of dactimicin to aminoglycoside-modifying enzymes produced by 341 bacterial clinical isolates (1989), Drugs Exp. Clin. Res., 15, 129-132.
[Coombe 1982] Coombe, R.G.; George, A.M. Purification and properties of an aminoglycoside acetyltransferase from Pseudomonas aeruginosa (1982), Biochemistry, 21, 871-875.
[Magalhaes 2005] Magalhaes, M.L.; Blanchard, J.S. The kinetic mechanism of AAC3-IV aminoglycoside acetyltransferase from Escherichia coli (2005), Biochemistry, 44, 16275-16283.
[Green 2010] Green, K.D.; Chen, W.; Houghton, J.L.; Fridman, M.; Garneau-Tsodikova, S. Exploring the substrate promiscuity of drug-modifying enzymes for the chemoenzymatic generation of N-acylated aminoglycosides (2010), ChemBioChem, 11, 119-126.
[Norris 2010a] Norris, A.L.; Ozen, C.; Serpersu, E.H. Thermodynamics and kinetics of association of antibiotics with the aminoglycoside acetyltransferase (3)-IIIb, a resistance-causing enzyme (2010), Biochemistry, 49, 4027-4035.
[Norris 2010b] Norris, A.L.; Serpersu, E.H. Interactions of coenzyme A with the aminoglycoside acetyltransferase (3)-IIIb and thermodynamics of a ternary system (2010), Biochemistry, 49, 4036-4042.
[Norris 2014] Norris, A.L.; Nickels, J.; Sokolov, A.P.; Serpersu, E.H. Protein dynamics are influenced by the order of ligand binding to an antibiotic resistance enzyme (2014), Biochemistry, 53, 30-38.
[Kumar 2018] Kumar, P.; Selvaraj, B.; Serpersu, E.; Cuneo, M. Encoding of promiscuity in an aminoglycoside acetyltransferase (2018), J. Med. Chem., 61, 10218-10227 .